# anthocyanidin 5,3-O-glucosyltransferase
KEGG ortholog K12938
Symbol: GT1
EC: 2.4.1.-

[Reactions catalysed]
Cyanidin <=> Cyanidin 5-O-glucoside (R07908)
Cyanidin 5-O-glucoside <=> Cyanidin 3,5-O-diglucoside (R07909)

[Pathways]
Anthocyanin biosynthesis (map00942)

[Cross-references]
CAZy: GT1

[References]
Ogata J et al. Plant biochemistry: anthocyanin biosynthesis in roses. Nature 435:757-8 (2005) doi:10.1038/nature435757a
